an S-adenosyl-L-methionine-[ S-adenosyl-L-methionyl-carrier protein] (cpd48661) in ModelSEED biochemistry

formula C29H48N9O12PR2S2, charge 2; SMILES *[NH2+][C@@H](COP(=O)([O-])OCC(C)(C)[C@@H](O)C(=O)NCCC(=O)NCCSC(=O)[C@@H]([NH3+])CC[S@+](C)C[C@H]1O[C@@H](n2cnc3c(N)ncnc32)[C@H](O)[C@@H]1O)C(*)=O

MetaCyc Charged-SAM-Carrier-Proteins

Formed in:
- (S-adenosyl-L-methionyl)adenylate + a holo-[S-adenosyl-L-methionyl-carrier protein] <=> AMP + H+ + an S-adenosyl-L-methionine-[ S-adenosyl-L-methionyl-carrier protein] (rxn57870)
- ATP + S-Adenosyl-L-methionine + a holo-[S-adenosyl-L-methionyl-carrier protein] <=> PPi + AMP + an S-adenosyl-L-methionine-[ S-adenosyl-L-methionyl-carrier protein] (rxn58282)
Consumed in:
- 4 NADPH + 6 H+ + 6 Malonyl-CoA + CPD-12087 + Polyketide-ACP-Proteins + a D-alanyl-[D-alanyl carrier protein] + an S-adenosyl-L-methionine-[ S-adenosyl-L-methionyl-carrier protein] <=> 4 H2O + 4 NADP + 6 CoA + 6 CO2 + S-Adenosyl-homocysteine + 3 [peptidyl-carrier protein] group + leinamycin biosynthesis intermediate 1 (rxn59448)